MNXR194377: reaction in the MetaNetX namespace

Reaction: hexan-3-ol + benzoyl-CoA = hexan-3-yl benzoate + CoA
Mass and charge balanced.
Compounds:
- hexan-3-ol (MNXM1112497; chebi:88653), C6H14O, charge 0, SMILES CCCC(O)CC
- benzoyl-CoA (MNXM1363941; chebi:57369), C28H36N7O17P3S, charge -4, SMILES CC(C)(COP(=O)([O-])OP(=O)([O-])OC[C@H]1O[C@@H](N2C=NC3=C2N=CN=C3N)[C@H](O)[C@@H]1OP(=O)([O-])[O-])[C@@H](O)C(=O)NCCC(=O)NCCSC(=O)C1=CC=CC=C1
- hexan-3-yl benzoate (MNXM1119418; chebi:156348), C13H18O2, charge 0, SMILES CCCC(CC)OC(=O)C1=CC=CC=C1
- CoA (MNXM727276; chebi:57287), C21H32N7O16P3S, charge -4, SMILES CC(C)(COP(=O)([O-])OP(=O)([O-])OC[C@H]1O[C@@H](N2C=NC3=C2N=CN=C3N)[C@H](O)[C@@H]1OP(=O)([O-])[O-])[C@@H](O)C(=O)NCCC(=O)NCCS

The same reaction in each source database:
- Rhea 65164: hexan-3-ol + benzoyl-CoA = hexan-3-yl benzoate + CoA
